Curated chemical-gene interactions, Comparative Toxicogenomics Database
Organism: Mus musculus

The compound results in increased expression of protein:
- Igf1 (PMID 17307377)

Effects on cell and tissue processes:
- the compound results in increased apoptotic process, in Myeloid Cells, Cell Line (PMID 8891335)

Compound: dihydrocapsaicin (MeSH C012906)
